MIBiG BGC0000803: GG exopolysaccharide

Organism: Lactobacillus rhamnosus GG (NCBI taxon 568703)
Biosynthetic class: saccharide
Locus: FJ428614.1
Annotation: completeness unknown, quality questionable.

Compounds
- GG exopolysaccharide

Genes, in cluster order
- wzd (ACN94846.1): Wzd. predicted role: biosynthetic, additional
- wze (ACN94847.1): Wze. predicted role: biosynthetic, additional
- wzy (ACN94848.1): Wzy
- glf (ACN94849.1): Glf. EC 5.4.99.9
- wzx (ACN94850.1): Wzx. predicted role: biosynthetic, additional; domains Polysacc_synt
- welJ (ACN94851.1): WelJ
- welI (ACN94852.1): WelI. predicted role: biosynthetic, additional; domains Glycos_transf_1
- welH (ACN94853.1): WelH. predicted role: biosynthetic, additional; domains Glycos_transf_2
- welG (ACN94854.1): WelG
- welF (ACN94855.1): WelF. predicted role: biosynthetic, additional; domains Glycos_transf_1
- welE (ACN94856.1): WelE. predicted role: biosynthetic, additional; domains Bac_transf
- ACN94857.1: hypothetical protein
- rmlC (ACN94858.1): RmlC. predicted role: biosynthetic, additional; domains dTDP_sugar_isom; EC 5.1.3.13
- rmlB (ACN94859.1): RmlB. predicted role: biosynthetic, additional; domain order NAD_binding_4; EC 4.2.1.46
- wzr (ACN94860.1): Wzr
- wzb (ABV54212.1): Wzb

References: PMID 19346339